enabled by cgasa Drer
GO-CAM causal activity model. Organism: Danio rerio.
Gene products: cgasa

Activities:
1. activity of cgasa [PMID 32285982]
   is causally upstream of or within purine nucleobase metabolic process [PMID 32285982]